WikiPathway outline of burn-wound healing
Molecular Pathways Linking High-Fat Diet and PM2.5 Exposure to Metabolically Abnormal Obesity: A Systematic Review and Meta-Analysis. Sagrario Lobato, et al. Biomolecules. 2024 Dec;14(12). PMC11674716, F11

WikiPathway outline of burn-wound healing. Blue shading highlights differentially expressed transcripts in cardiac tissue following PM2.5 exposure. The intensity of the blue color indicates the extent of gene dysregulation, with darker shades representing higher levels of dysregulation within the pathway

Text mining of the figure suggests these Homo sapiens genes: ACTA1, TGFB1, COL1A1, PECAM1, EPO, HBEGF, PRODH2, TP53, CCND1, GJA1, VEGFA, NOS3, TNF, NOS2, FN1, LAMA1
